per3 (ZFIN:ZDB-GENE-000804-1)
Organism: Danio rerio
Type: Gene Ontology causal activity model

Annotated activities:
- per3 acts causally upstream of or within circadian regulation of gene expression [mutant phenotype: PMID 18597743]
- per3 acts causally upstream of or within photoperiodism [expression pattern: PMID 11517315]